N-terminal N(alpha)-acetyl-L-cysteinyl-L-aspartyl-[protein] + H2O = N-terminal L-aspartyl-[protein] + N-acetyl-L-cysteine
Rhea reaction RHEA:74579

Participants:
- N-terminal N(alpha)-acetyl-L-cysteinyl-L-aspartyl-[protein]: GENERIC:18395; reactive part N(alpha)-acetyl-L-cysteinyl-L-aspartyl residue (CHEBI:193599)
- H2O [water]: CHEBI:15377; formula H2O, charge 0; SMILES O
- N-terminal L-aspartyl-[protein]: GENERIC:12669; reactive part L-aspartyl group (CHEBI:64720)
- N-acetyl-L-cysteine [N-acetyl-L-cysteinate]: CHEBI:78236; formula C5H8NO3S, charge -1; SMILES CC(=O)N[C@@H](CS)C(=O)[O-]
Reaction SMILES (left to right): *C(=O)[C@H](CC(=O)[O-])NC(=O)[C@H](CS)NC(C)=O.[H]O[H]>>*C(=O)[C@@H]([NH3+])CC(=O)[O-].CC(=O)N[C@@H](CS)C(=O)[O-]
Status: approved, chemically balanced.

Enzymes curated in Swiss-Prot (6 proteins, 6 organisms):
- Mus musculus (Mouse): Actmap, Actin maturation protease (J3QPC3; physiological direction left-to-right; experimental; PMID:36173861)
- Bos taurus (Bovine): ACTMAP, Actin maturation protease (A6QQD2; physiological direction left-to-right; by similarity)
- Danio rerio (Zebrafish) (Brachydanio rerio): actmap, Actin maturation protease (B0V3H4; physiological direction left-to-right; by similarity)
- Drosophila melanogaster (Fruit fly): CG33108, Actin maturation protease (Q9VCE8; physiological direction left-to-right; by similarity)
- Homo sapiens (Human): ACTMAP, Actin maturation protease (Q5BKX5; physiological direction left-to-right; by similarity)
- Xenopus tropicalis (Western clawed frog) (Silurana tropicalis): actmap, Actin maturation protease (B0BM95; physiological direction left-to-right; by similarity)

Literature: PMID:36173861
